cAMP-specific 3',5'-cyclic phosphodiesterase 4D (PDE4D, UniProt Q08499)

Organism: Homo sapiens
Cofactors: Zinc (II) ion
EC: 3.1.4.53

Function:
Hydrolyzes the second messenger cAMP, which is a key regulator of many important physiological processes.

Reactions catalysed:
cAMP + Water => Adenosine monophosphate
cAMP => Adenosine monophosphate
cAMP + Water => Adenosine monophosphate + Hydrogen Ion

Regulation:
3,4-Dehydrocilostazol inhibits (-) cAMP-specific 3',5'-cyclic phosphodiesterase 4D
4'-trans-Hydroxycilostazol inhibits (-) cAMP-specific 3',5'-cyclic phosphodiesterase 4D